transcriptional regulator CBF1
KEGG ortholog K22484
Symbol: CBF1

## Functional classification
  KEGG Orthology (KO) > Brite Hierarchies > Protein families: genetic information processing > Transcription factors
  Transcription factors > Eukaryotic type > Basic helix-loop-helix (bHLH) > HLH domain only

## Genes in model organisms
  Saccharomyces cerevisiae (budding yeast): CBF1
  Schizosaccharomyces pombe (fission yeast): SPOM_SPAC3F10.12C

## References
  Eck R et al. The centromere-binding factor Cbf1p from Candida albicans complements the methionine auxotrophic phenotype of Saccharomyces cerevisiae. Yeast 18:1047-52 (2001) doi:10.1002/yea.757
  Kuras L et al. A heteromeric complex containing the centromere binding factor 1 and two basic leucine zipper factors, Met4 and Met28, mediates the transcription activation of  yeast sulfur metabolism. EMBO J 15:2519-29 (1996) PMID:8665859
